Reactions and enzymes of one metabolic pathway
1. UMP + diphosphate = uracil + 5-phospho-alpha-D-ribose 1-diphosphate
   enzyme: orotate phosphoribosyltransferase (EC 2.4.2.10) [Homo sapiens UMPS; Mus musculus Umps; Saccharomyces cerevisiae S288C URA5, URA10; Escherichia coli K-12 pyrE; Arabidopsis thaliana PYRE-F; Bacillus subtilis subsp. subtilis str. 168 pyrE]; uracil phosphoribosyltransferase (EC 2.4.2.9) [Saccharomyces cerevisiae S288C FUR1; Escherichia coli K-12 upp; Arabidopsis thaliana UKL3, UKL4, UKL5, UPP; Bacillus subtilis subsp. subtilis str. 168 pyrR, upp]
   note: natural substrates
   ids: KEGG R00966; MetaCyc URACIL-PRIBOSYLTRANS-RXN; SABIO-RK 10227,86; BRENDA BR47535
Gene names in square brackets are Swiss-Prot proteins with that EC number.

Pathway: pyrimidine nucleobases salvage I (MetaCyc pathway; reactions matched in BKMS-react)